Reaction: dimethylallyl phosphate (MNXM101100) + FMNH2 (MNXM1107623) = prenylated FMNH2 (MNXM160477) + phosphate (MNXM9)
Mass and charge balanced.
Compounds:
- dimethylallyl phosphate (MNXM101100; chebi:88052), C5H9O4P, charge -2, SMILES CC(C)=CCOP(=O)([O-])[O-]
- FMNH2 (MNXM1107623; chebi:57618), C17H21N4O9P, charge -2, SMILES CC1=C(C)C=C2C(=C1)NC1=C(NC(=O)NC1=O)N2C[C@H](O)[C@H](O)[C@H](O)COP(=O)([O-])[O-]
- prenylated FMNH2 (MNXM160477; chebi:87467), C22H29N4O9P, charge -2, SMILES CC1=C(C)C2=C3C(=C1)N(C[C@H](O)[C@H](O)[C@H](O)COP(=O)([O-])[O-])C1=NC(=O)NC(=O)C1N3CCC2(C)C
- phosphate (MNXM9; chebi:43474), HO4P, charge -2, SMILES [H]OP(=O)([O-])[O-]

The same reaction in each source database:
- Rhea: dimethylallyl phosphate + FMNH2 = prenylated FMNH2 + phosphate

Names: flavin prenyltransferase
EC numbers: 2.5.1.129 (flavin prenyltransferase)
Source identifiers: Rhea 37743
MetaNetX MNXR167371
